RHOJ (ras homolog gene family, member J)
Signalling relations curated in SPIKE. Organism: Homo sapiens.

- Member of: Rho GTPases (family)